MNXR157857: Glycine oxidase (ThiO)

Reaction: Iminoglycine (MNXM1093232) + H2O2 (MNXM732620) = glycine (MNXM29) + O2 (MNXM735438)
Not balanced or not checked.
Compounds:
- Iminoglycine (MNXM1093232; biggM:imgly)
- H2O2 (MNXM732620; chebi:16240), H2O2, charge 0, SMILES [H]OO[H]
- glycine (MNXM29; chebi:57305), C2H5NO2, charge 0, SMILES [NH3+]CC(=O)[O-]
- O2 (MNXM735438; chebi:15379), O2, charge 0, SMILES O=O

The same reaction in each source database:
- BiGG GLYCOX1 (Glycine oxidase (ThiO)): Hydrogen peroxide + Iminoglycine = Glycine + O2 O2
- BiGG GLYCOX1_h (Glycine oxidase (ThiO)): Hydrogen peroxide + Iminoglycine = Glycine + O2 O2
